Pathway figure: NDV-GT's dual intracellular and extracellular antitumor mechanisms
Paper: NDV-GT wth hyperacute rejection in cancer therapy. Zhiyu Li, et al. Virus Res. 2026 Mar;365(NA). PMC12891899, F1
Text mining of the figure suggests these Homo sapiens genes: GAL, MTOR, CASP9, RPS6, CASP3, EIF4E

Caption: Schematic of NDV-GT's dual intracellular and extracellular antitumor mechanisms. Following intravenous administration, the oncolytic virus NDV-GT selectively infects tumor cells via binding of its HN protein to α2,6-linked sialic acid receptors. It exerts antitumor effects through two complementary branches: Extracellular Mechanisms: Infection triggers the expression of porcine α-Gal epitopes on the tumor cell surface. Pre-existing host natural antibodies (IgM/IgG) bind to these epitopes, activating Complement-Dependent Cytotoxicity (CDC) and Antibody-Dependent Cellular Cytotoxicity (ADCC) to directly lyse cells or recruit effector cells (e.g., NK cells). This immune attack also damages tumor vasculature, inducing platelet aggregation and thrombosis that disrupts blood supply. Subsequently, released tumor antigens remodel the tumor microenvironment (TME), stimulating cytotoxic T lymphocytes (CTLs) and B cells to generate cellular and humoral immunity, converting immunologically "cold" tumors into "hot" ones. Intracellular Mechanisms: Early in infection, the virus coopts the tumor's hyperactivated PI3K/AKT/mTOR pathway and activates the p38/Mnk1 axis to phosphorylate eIF4E, which interacts with viral NP protein to promote viral replication. As viral load increases, NDV-GT downregulates PI3K/AKT signaling ("-" indicates downregulation; "P" indicates phosphorylation). This inhibition relieves AKT-mediated suppression of Caspase-9, activating the Caspase-9/Caspase-3 cascade to induce apoptosis. Concurrently, decreased AKT activity reduces IKK and NF-κB activation, further suppressing proliferation and promoting tumor cell death
